Reaction catalysed:
- (1R,2S)-ephedrine + NAD(+) = (S)-2-methylamino-1-phenylpropan-1-one + NADH + H(+)
Rhea reactions: (1R,2S)-ephedrine + NAD(+) = (S)-2-methylamino-1-phenylpropan-1-one + NADH + H(+) (RHEA:62400); (1R,2R)-pseudoephedrine + NAD(+) = (R)-2-methylamino-1-phenylpropan-1-one + NADH + H(+) (RHEA:64064); (R)-phenylacetylcarbinol + NAD(+) = 1-phenyl-1,2-propanedione + NADH + H(+) (RHEA:64068)

Swiss-Prot proteins (1 in 1 organisms):
- Arthrobacter sp. (strain TS-15): EU811_20430 (P0DY80)

This is EC 1.1.1.423, (1R,2S)-ephedrine 1-dehydrogenase.
Other names: ephedrine dehydrogenase
Class: Oxidoreductases (EC 1.-.-.-) > Acting on the CH-OH group of donors (EC 1.1.-.-) > With NAD(+) or NADP(+) as acceptor (EC 1.1.1.-)
Comments:
- The enzyme, characterized from the bacterium Arthrobacter sp. TS-15, acts on a broad range of different aryl-alkyl ketones, such as haloketones, ketoamines, diketones, and ketoesters.
- It exhibits a strict enantioselectivity and accepts various types of aryl groups including phenyl-, pyridyl-, thienyl-, and furyl-rings, but the presence of an aromatic ring is essential for the activity.
- In addition, the presence of a functional group on the alkyl chain, such as an amine, a halogen, or a ketone, is also crucial.
- When acting on diketones, it catalyzes the reduction of only the keto group closest to the ring, with no further reduction to the diol. cf. EC 1.1.1.422 and EC 1.5.1.18.
